Target: ZBTB8OS
Organism: Homo sapiens
Identifier: Q8IWT0
Protein name: tRNA splicing ligase complex subunit 1

Regulation collected from pathway and interaction resources:
1. AR (Androgen receptor) regulates transcription of ZBTB8OS [HTRIdb; PMID 20610535]
2. FOXP3 (Forkhead box protein P3) regulates transcription of ZBTB8OS [HTRIdb; PMID 20554955]
3. Binding partners, no direction known: PRKCH [SPIKE; PMID 20936779]; PRKCH [SPIKE; PMID 20936779]

Intercellular roles and location: intracellular